ramelteon
Mus musculus, Comparative Toxicogenomics Database, MeSH C495910

Effects on cell and tissue processes:
- ramelteon affects regulation of gastrulation, in Embryoid Bodies, Embryonal Carcinoma Stem Cells (PMID 28184906)
